Organism: Sinorhizobium fredii (strain NBRC 101917 / NGR234)

Sub-pathway: O-acetyl-L-homoserine from L-homoserine
Step 1 of 1: Homoserine O-acetyltransferase, gene metAA (NGR_c31610), UniProt C3M9X0, EC 2.3.1.31
  L-homoserine + acetyl-CoA = O-acetyl-L-homoserine + CoA [RHEA:13701]
  Location: Cytoplasm
  Evidence for the pathway: by sequence model

Pathway: L-methionine biosynthesis via de novo pathway (amino-acid biosynthesis) in Sinorhizobium fredii (strain NBRC 101917 / NGR234).
